Kank2 (MGI:MGI:2384568)
GO-CAM causal activity model. Organism: Mus musculus.

Annotated activities:
- Kank2 acts causally upstream of or within negative regulation of stress fiber assembly [sequence orthology: PMID 17996375]
- Kank2 has no recorded molecular function [no data found: GO_REF:0000015]
Other statements:
- Kank2 (located in cytoplasm) [sequence orthology: PMID 17996375]